The DotA/TraY (DotA/TraY) Family (TC 9.B.40)

Transporter Classification Database family. Class 9: Incompletely Characterized Transport Systems; subclass 9.B: Putative transport proteins.

The DotA protein of Legionella pneumophila is a polytopic membrane protein with 1048 aas and 13 putative TMSs. Its topology looks superficially like an RND permease with two integral membrane domains of about 6 TMSs each separated by a large hydrophilic domain. This protein is homologous to TraY of plasmid R64 (745 aas; BAA78013) as well as a protein from Xanthomonas axonopodis (723 aas; AAM37270) (Komano et al., 2000). The latter two proteins are homologous to each other throughout their lengths. They exhibit two hydrophobic domains separated by a large hydrophilic domain as does DotA. Only the transmembrane regions of all three proteins are demonstrably homologous. The hydrophilic region of the Xanthomonas protein shows sequence similarity to prophage Pil protein 46, a large tail fiber host specificity protein of 1441 aas (AAK08401) and to a protein from Listeria innocua of 1066 aas (CAC96422) that is a member of the RND superfamily (most similar to TC #2.A.6.5.1).

DotA is essential for pathogenicity, for replication in macrophages and is secreted from L. pneumophilia via the dot/icm type IV secretion system into the culture fluid (Nagai and Roy, 2001). The first TMS is cleaved off, and the protein forms a pentameric or hexameric hollow ring structure where DotA and another protein of 48 kDa are present in equistoichiometric amounts. Nagai and Roy (2001) propose that DotA forms a pore that becomes inserted into the plasma membrane of the target host cell, allowing type IV protein secretion across the membrane. However, the association of DotA with the host cell membrane has not been demonstrated.

L. pneumophila is an intracellular pathogen that multiplies in a specialized vacuole, the biogenesis of which depends on the Dot/Icm type IV protein translocation system. This complex system can transport target proteins between two bacterial cells (Luo and Isberg, 2004) as well as across the host phagosomal membrane. Many protein substrates of the Dot/Ics system have been identified (Luo and Isberg, 2004).